One subsystem of Bordbar2011_HumanErythrocyte_MetabolicNetwork (BioModels MODEL1106080000), a genome-scale metabolic model of Homo sapiens: 1 reaction and 1 gene.

- H2O + Leukotriene A4 → Leukotriene B4 in the cytoplasm. Leukotriene A-4 hydrolase (EC 3.3.2.6), encoded by Lta4h.1.

Subsystem: Eicosanoid Metabolism